Caption: TNF pathway in DM treatment using curcumin
Paper: Unraveling the Systems Biology of Curcumin: A Mini-review of its Anti-diabetic Potential through Network Pharmacology. Miah Roney, et al. Cell Biochem Biophys. 2025 Sep 10;84(1). PMC12967660, F6
Pathway figure: Unraveling the Systems Biology of Curcumin: A Mini-review of its Anti-diabetic Potential through Network Pharmacology
